Organisms with evidence: Pseudoalteromonas luteoviolacea 2ta16
Source: MetaCyc
The source copy stores no step order; order and directions below are inferred from shared metabolites.

Reaction steps:
1. an L-prolyl-[Bmp1 prolyl-carrier protein] + 2 oxidized electron-transfer flavoprotein + H+ => a 1H-pyrrole-2-carbonyl-[Bmp1 prolyl-carrier protein] + 2 reduced electron-transfer flavoprotein (EC 1.3.8.14)
   enzyme: L-prolyl-S-[peptidyl-carrier protein] dehydrogenase [Pseudoalteromonas luteoviolacea 2ta16], encoded by bmp3 (V4H0B6)
   follows step 6
2. a 1H-pyrrole-2-carbonyl-[Bmp1 prolyl-carrier protein] + bromide + oxygen + FADH2 => a 5-bromo-1H-pyrrole-2-carbonyl-[Bmp1 prolyl-carrier protein] + 2 H2O + FAD
   enzyme: pyrrol-2-yl(carbonyl)-[peptidyl-carrier protein] brominase [Pseudoalteromonas luteoviolacea 2ta16], encoded by bmp2 (PL2TA16_01236)
3. a 5-bromo-1H-pyrrole-2-carbonyl-[Bmp1 prolyl-carrier protein] + bromide + oxygen + FADH2 => a 4,5-dibromo-1H-pyrrole-2-carbonyl-[Bmp1 prolyl-carrier protein] + 2 H2O + FAD
   enzyme: pyrrol-2-yl(carbonyl)-[peptidyl-carrier protein] brominase [Pseudoalteromonas luteoviolacea 2ta16], encoded by bmp2 (PL2TA16_01236)
4. a 4,5-dibromo-1H-pyrrole-2-carbonyl-[Bmp1 prolyl-carrier protein] + bromide + oxygen + FADH2 => a 3,4,5-tribromo-1H-pyrrole-2-carbonyl-[Bmp1 prolyl-carrier protein] + 2 H2O + FAD
   enzyme: pyrrol-2-yl(carbonyl)-[peptidyl-carrier protein] brominase [Pseudoalteromonas luteoviolacea 2ta16], encoded by bmp2 (PL2TA16_01236)
5. a 3,4,5-tribromo-1H-pyrrole-2-carbonyl-[Bmp1 prolyl-carrier protein] + H2O => a holo-[Bmp1 prolyl-carrier protein] + tribromopyrrole-2-carboxylate + H+ (EC 3.1.2.-)
   enzyme: tribromopyrrolyl-2-carboxyl-S-[Bmp1 peptidyl-carrier protein] thioesterase, gene not recorded (protein holo-peptidyl-carrier protein Bmp1)
   enzyme: tribromopyrrolyl-2-carboxyl-S-[Bmp1 peptidyl-carrier protein] thioesterase [Pseudoalteromonas luteoviolacea 2ta16], encoded by bmp1
6. L-proline + a holo-[Bmp1 prolyl-carrier protein] + ATP => an L-prolyl-[Bmp1 prolyl-carrier protein] + AMP + diphosphate (EC 6.2.1.53)
   enzyme: L-proline--[peptidyl-carrier protein] ligase [Pseudoalteromonas luteoviolacea 2ta16], encoded by bmp4 (U6BKG4); cofactors: Mg2+
7. tribromopyrrole-2-carboxylate + H+ => 2,3,4-tribromo-1H-pyrrole + CO2 (EC 4.1.1.-)
   enzyme: tribromopyrrolyl-2-carboxylate decarboxylase [Pseudoalteromonas luteoviolacea 2ta16], encoded by bmp8 (V4HM79)
   follows step 5

Genes (5): bmp3, bmp2, bmp1, bmp4, bmp8

Pathway name: brominated pyrroles biosynthesis

Identifier: PWY-7931
Pathway class: Halogenated Aromatic Compound Biosynthesis
Part of: superpathway of polybrominated aromatic compound biosynthesis
Expected taxonomic range: Bacteria
